Caption: The pathways include glycolysis, TCA cycle, pentose phosphate pathway (PPP) and the NAD/NADH shuttles between cytosol and mitochondria. contains the list of the abbreviations.
Paper: Multiplicity of Steady States in Glycolysis and Shift of Metabolic State in Cultured Mammalian Cells. Bhanu Chandra Mulukutla, et al. PLoS One. 2015;10(3):e0121561. PMC4373774, F1
Pathway figure: Multiplicity of Steady States in Glycolysis and Shift of Metabolic State in Cultured Mammalian Cells
